# Ranitidine Action Pathway (SMP0000230, PW000320)

Organism: Homo sapiens
Category: Drug Action

## Reactions and transport
1. Transport: Chloride ion [Cytosol] => Chloride ion [Extracellular Space]; transporter: Chloride intracellular channel protein 2 (CLIC2)
2. Adenosine triphosphate [Cytoplasm] + Water [Cytoplasm] + Hydrogen Ion [Cytoplasm] + Potassium [Extracellular Space] => Adenosine diphosphate [Cytoplasm] + Phosphate [Cytoplasm] + Hydrogen Ion [Extracellular Space] + Potassium [Cytoplasm]; catalyst: H(+)/K(+) ATPase subunit (ATP4B, ATP4A) in Cell Membrane; EC 3.6.3.10
3. Carbon dioxide + Water => Hydrogen Ion + Hydrogen carbonate; catalyst: Carbonic anhydrase 1 (CA1); EC 4.2.1.1; in Cytoplasm
4. Transport: Hydrogen carbonate [Cytoplasm] => Hydrogen carbonate

## Regulation
Inhibition (-): Ranitidine inhibition of Histamine H2 receptor; Ranitidine [Cell Membrane]; Histamine H2 receptor (HRH2)
Activation (+): Histamine H2 receptor (HRH2) [Cell Membrane]; Histamine Activation of Histamine H2 Receptor; Histamine [Cell Membrane]
Activation (+): Gastrin Activation of Gastrin/cholecystokinin type B receptor; Gastrin/cholecystokinin type B receptor (CCKBR) [Cell Membrane]; Gastrin (GAST) [Cell Membrane]
Activation (+): H(+)/K(+) ATPase subunit (ATP4B, ATP4A); G-Protein Signaling Cascade; Gastrin/cholecystokinin type B receptor (CCKBR)
Inhibition (-): Somatostatin receptor type 4 (SSTR4); Somatostatin inhibition of Somatostatin receptor type 4; Somatostatin (SST)
Activation (+): Muscarinic acetylcholine receptor M3 (CHRM3); Acetylcholine; Acetylcholine activation of Muscarinic acetylcholine receptor M3

## Linked pathways
Histamine Activation of Histamine H2 Receptor; Gastrin Activation of Gastrin/cholecystokinin type B receptor; Somatostatin inhibition of Somatostatin receptor type 4; Acetylcholine activation of Muscarinic acetylcholine receptor M3; G-Protein Signaling Cascade (SMP0000751) via H(+)/K(+) ATPase subunit, Muscarinic acetylcholine receptor M3, Histamine H2 receptor; Ranitidine inhibition of Histamine H2 receptor

## Proteins
Potassium-transporting ATPase subunit beta (ATP4B, P51164); Potassium-transporting ATPase alpha chain 1 (ATP4A, P20648); Chloride intracellular channel protein 2 (CLIC2, O15247); Somatostatin receptor type 4 (SSTR4, P31391); Gastrin (GAST, P01350); Muscarinic acetylcholine receptor M3 (CHRM3, P20309); Histamine H2 receptor (HRH2, P25021); Gastrin/cholecystokinin type B receptor (CCKBR, P32239); Somatostatin (SST, P61278); Carbonic anhydrase 1 (CA1, P00915)

## Metabolites
Acetylcholine; Adenosine diphosphate; Adenosine triphosphate; Carbon dioxide; Chloride ion; Histamine; Hydrogen Ion; Hydrogen carbonate; Phosphate; Potassium; Ranitidine; Water

## Summary
Ranitidine is an anti-ulcer agent, that works through antagonizing the histamine H2 receptor. It is used to reduce abdominal pain, heartburn, acid indigestion and acid reflux. The pathway begins in the stomach, where ranitidine inhibits the histamine H2 receptor on the surface of the parietal cell. Now in the gastric endothelial cell, potassium-transporting ATPase units are inhibited by G-Protein signalling cascade through somatostatin receptor type 4, which is activated by somatostatin. At the same time, potassium-transporting ATPase is activated by the G-protein signalling cascade, through histamine H2 receptor which is inhibited by ranitidine, gastrin/cholecystokinin type B receptor, and muscarinic acetylcholine receptor M3 which are activated by histamine, gastrin and acetylcholine, respectively. The potassium transporting ATPase also converts water and ATP to a phosphate molecule and ADP. Alongside the transporters, potassium is brought into the cell. Carbonic anhydrase 1 uses water and carbon dioxide to create hydrogen carbonate and a hydrogen ion, which are both transported out of the endothelial cell, into the gastric lumen. A chloride ion is transported into the gastric endothelial cell through a chloride anion exchanger and is transported out of the cell through a chloride intracellular channel protein 2, back into the gastric lumen.

## References
PMID 2570417, PMID 6152495, PMID 8097411, PMID 1714721, PMID 7755641, PMID 10371214, PMID 9339381, PMID 22814392, PMID 17945253, PMID 3104879, PMID 2121614, PMID 15489334, PMID 1656976